mt-Tk (MGI:MGI:102483)
Organism: Mus musculus
Type: Gene Ontology causal activity model

Annotated activities:
- mt-Tk acts causally upstream of or within translational elongation [author statement supported by traceable reference: PMID 7332926]
- mt-Tk has triplet codon-amino acid adaptor activity [sequence similarity: PMID 7332926]
Other statements:
- mt-Tk (located in mitochondrion) [author statement supported by traceable reference: PMID 7332926]